Lipopolysaccharides (part 2 of 46)
Homo sapiens, Comparative Toxicogenomics Database, MeSH D008070

- [S-(1,2-dichlorovinyl)cysteine co-treated with Lipopolysaccharides] results in decreased expression of ABCB4 mRNA (PMID 35811015)
- [S-(1,2-dichlorovinyl)cysteine affects the susceptibility to Lipopolysaccharides] which results in increased expression of ABCB5 mRNA (PMID 35811015)
- [S-(1,2-dichlorovinyl)cysteine co-treated with Lipopolysaccharides] results in increased expression of ABCB5 mRNA (PMID 35811015)
- [S-(1,2-dichlorovinyl)cysteine affects the susceptibility to Lipopolysaccharides] which results in increased expression of ABCB9 mRNA (PMID 35811015)
- [S-(1,2-dichlorovinyl)cysteine affects the susceptibility to Lipopolysaccharides] which results in increased expression of ABCC5-AS1 mRNA (PMID 35811015)
- [S-(1,2-dichlorovinyl)cysteine affects the susceptibility to Lipopolysaccharides] which results in increased expression of ABCC9 mRNA (PMID 35811015)
- [S-(1,2-dichlorovinyl)cysteine co-treated with Lipopolysaccharides] results in increased expression of ABCC9 mRNA (PMID 35811015)
- [S-(1,2-dichlorovinyl)cysteine co-treated with Lipopolysaccharides] results in decreased expression of ABCD2 mRNA (PMID 35811015)
- Plant Extracts affects the reaction [Lipopolysaccharides affects the expression of ABCG2 mRNA] (PMID 28070326)
- Rifampin promotes the reaction [Lipopolysaccharides results in decreased expression of ABCG2 mRNA] (PMID 38423481)
- [S-(1,2-dichlorovinyl)cysteine affects the susceptibility to Lipopolysaccharides] which results in increased expression of ABHD10 mRNA (PMID 35811015)
- [S-(1,2-dichlorovinyl)cysteine affects the susceptibility to Lipopolysaccharides] which results in increased expression of ABHD17AP5 mRNA (PMID 35811015)
- S-(1,2-dichlorovinyl)cysteine inhibits the reaction [Lipopolysaccharides results in decreased expression of ABHD4 mRNA] (PMID 35811015)
- [S-(1,2-dichlorovinyl)cysteine affects the susceptibility to Lipopolysaccharides] which results in increased expression of ABI3 mRNA (PMID 35811015)
- [S-(1,2-dichlorovinyl)cysteine co-treated with Lipopolysaccharides] results in decreased expression of ABI3 mRNA (PMID 35811015)
- [S-(1,2-dichlorovinyl)cysteine co-treated with Lipopolysaccharides] results in decreased expression of ABLIM2 mRNA (PMID 35811015)
- [S-(1,2-dichlorovinyl)cysteine affects the susceptibility to Lipopolysaccharides] which results in increased expression of ABTB2 mRNA (PMID 35811015)
- [S-(1,2-dichlorovinyl)cysteine co-treated with Lipopolysaccharides] results in increased expression of ABTB2 mRNA (PMID 35811015)
- [S-(1,2-dichlorovinyl)cysteine affects the susceptibility to Lipopolysaccharides] which results in increased expression of ACACB mRNA (PMID 35811015)
- [S-(1,2-dichlorovinyl)cysteine affects the susceptibility to Lipopolysaccharides] which results in increased expression of ACAD8 mRNA (PMID 35811015)
- [S-(1,2-dichlorovinyl)cysteine affects the susceptibility to Lipopolysaccharides] which results in increased expression of ACAP1 mRNA (PMID 35811015)
- ACE2 protein affects the reaction [diminazene aceturate inhibits the reaction [Lipopolysaccharides results in increased expression of AGT protein]] (PMID 26862037)
- ACE2 protein affects the reaction [diminazene aceturate inhibits the reaction [Lipopolysaccharides results in increased expression of AGTR1 mRNA]] (PMID 26862037)
- ACE2 protein affects the reaction [diminazene aceturate inhibits the reaction [Lipopolysaccharides results in increased expression of CCL2 mRNA]] (PMID 26862037)
- ACE2 protein affects the reaction [diminazene aceturate inhibits the reaction [Lipopolysaccharides results in increased expression of CCL2 protein]] (PMID 26862037)
- ACE2 protein affects the reaction [diminazene aceturate inhibits the reaction [Lipopolysaccharides results in increased expression of CXCL8 mRNA]] (PMID 26862037)
- ACE2 protein affects the reaction [diminazene aceturate inhibits the reaction [Lipopolysaccharides results in increased expression of CXCL8 protein]] (PMID 26862037)
- ACE2 protein affects the reaction [diminazene aceturate inhibits the reaction [Lipopolysaccharides results in increased expression of IL6 mRNA]] (PMID 26862037)
- ACE2 protein affects the reaction [diminazene aceturate inhibits the reaction [Lipopolysaccharides results in increased expression of IL6 protein]] (PMID 26862037)
- ACE2 protein affects the reaction [diminazene aceturate inhibits the reaction [Lipopolysaccharides results in increased phosphorylation of MAPK1 protein]] (PMID 26862037)
- ACE2 protein affects the reaction [diminazene aceturate inhibits the reaction [Lipopolysaccharides results in increased phosphorylation of MAPK3 protein]] (PMID 26862037)
- ACE2 protein affects the reaction [diminazene aceturate inhibits the reaction [Lipopolysaccharides results in increased phosphorylation of NFKBIA protein]] (PMID 26862037)
- ACE2 protein affects the reaction [diminazene aceturate promotes the reaction [Lipopolysaccharides results in increased expression of AGT protein alternative form]] (PMID 26862037)
- [Lipopolysaccharides co-treated with diminazene aceturate] results in increased expression of ACE2 mRNA (PMID 26862037)
- [Lipopolysaccharides co-treated with diminazene aceturate] results in increased expression of ACE2 protein (PMID 26862037)
- [S-(1,2-dichlorovinyl)cysteine affects the susceptibility to Lipopolysaccharides] which results in increased expression of ACHE mRNA (PMID 35811015)
- Plant Extracts affects the reaction [Lipopolysaccharides affects the expression of ACKR3 mRNA] (PMID 28070326)
- S-(1,2-dichlorovinyl)cysteine inhibits the reaction [Lipopolysaccharides results in increased expression of ACKR3 mRNA] (PMID 35811015)
- [S-(1,2-dichlorovinyl)cysteine co-treated with Lipopolysaccharides] results in increased expression of ACOD1 mRNA (PMID 35811015)
- S-(1,2-dichlorovinyl)cysteine inhibits the reaction [Lipopolysaccharides results in increased expression of ACOD1 mRNA] (PMID 35811015)
- [S-(1,2-dichlorovinyl)cysteine co-treated with Lipopolysaccharides] results in decreased expression of ACP3 mRNA (PMID 35811015)
- [Lipopolysaccharides co-treated with Resveratrol] results in increased expression of ACP6 mRNA (PMID 26667767)
- [S-(1,2-dichlorovinyl)cysteine affects the susceptibility to Lipopolysaccharides] which results in increased expression of ACP6 mRNA (PMID 35811015)
- S-(1,2-dichlorovinyl)cysteine inhibits the reaction [Lipopolysaccharides results in decreased expression of ACSBG2 mRNA] (PMID 35811015)
- [S-(1,2-dichlorovinyl)cysteine affects the susceptibility to Lipopolysaccharides] which results in increased expression of ACSF2 mRNA (PMID 35811015)
- [S-(1,2-dichlorovinyl)cysteine affects the susceptibility to Lipopolysaccharides] which results in increased expression of ACSL1 mRNA (PMID 35811015)
- [S-(1,2-dichlorovinyl)cysteine co-treated with Lipopolysaccharides] results in increased expression of ACSL1 mRNA (PMID 35811015)
- [Lipopolysaccharides co-treated with Resveratrol] results in decreased expression of ACSL3 mRNA (PMID 26667767)
- Tolterodine Tartrate inhibits the reaction [Lipopolysaccharides results in increased expression of ACSL4 protein] (PMID 37702107)
- [Lipopolysaccharides co-treated with Resveratrol] results in increased expression of ACSM3 mRNA (PMID 26667767)
- [S-(1,2-dichlorovinyl)cysteine affects the susceptibility to Lipopolysaccharides] which results in increased expression of ACSS1 mRNA (PMID 35811015)
- 2,5-dimethyl-4-benzoquinone inhibits the reaction [Lipopolysaccharides results in increased expression of ACTA2 protein] (PMID 31935363)
- 2-tert-butyl-4-quinone inhibits the reaction [Lipopolysaccharides results in increased expression of ACTA2 protein] (PMID 31935363)
- phenylbenzoquinone inhibits the reaction [Lipopolysaccharides results in increased expression of ACTA2 protein] (PMID 31935363)
- thymoquinone inhibits the reaction [Lipopolysaccharides results in increased expression of ACTA2 protein] (PMID 31935363)
- [S-(1,2-dichlorovinyl)cysteine affects the susceptibility to Lipopolysaccharides] which results in increased expression of ACTG1P17 mRNA (PMID 35811015)
- [S-(1,2-dichlorovinyl)cysteine affects the susceptibility to Lipopolysaccharides] which results in increased expression of ACTG2 mRNA (PMID 35811015)
- [S-(1,2-dichlorovinyl)cysteine co-treated with Lipopolysaccharides] results in decreased expression of ACTG2 mRNA (PMID 35811015)
- [NAT10 protein affects the susceptibility to Lipopolysaccharides] which affects the expression of ACTN1 mRNA (PMID 35877022)
- S-(1,2-dichlorovinyl)cysteine inhibits the reaction [Lipopolysaccharides results in increased expression of ACTN2 mRNA] (PMID 35811015)
- [S-(1,2-dichlorovinyl)cysteine affects the susceptibility to Lipopolysaccharides] which results in increased expression of ACTRT3 mRNA (PMID 35811015)
- [S-(1,2-dichlorovinyl)cysteine affects the susceptibility to Lipopolysaccharides] which results in increased expression of ADA mRNA (PMID 35811015)
- [S-(1,2-dichlorovinyl)cysteine affects the susceptibility to Lipopolysaccharides] which results in increased expression of ADAM12 mRNA (PMID 35811015)
- [S-(1,2-dichlorovinyl)cysteine co-treated with Lipopolysaccharides] results in increased expression of ADAM12 mRNA (PMID 35811015)
- [S-(1,2-dichlorovinyl)cysteine affects the susceptibility to Lipopolysaccharides] which results in increased expression of ADAM19 mRNA (PMID 35811015)
- [S-(1,2-dichlorovinyl)cysteine co-treated with Lipopolysaccharides] results in decreased expression of ADAM19 mRNA (PMID 35811015)
- [S-(1,2-dichlorovinyl)cysteine affects the susceptibility to Lipopolysaccharides] which results in increased expression of ADAM21 mRNA (PMID 35811015)
- [S-(1,2-dichlorovinyl)cysteine co-treated with Lipopolysaccharides] results in increased expression of ADAM32 mRNA (PMID 35811015)
- Plant Extracts affects the reaction [Lipopolysaccharides affects the expression of ADAMTS1 mRNA] (PMID 28070326)
- [S-(1,2-dichlorovinyl)cysteine affects the susceptibility to Lipopolysaccharides] which results in increased expression of ADAMTS1 mRNA (PMID 35811015)
- [S-(1,2-dichlorovinyl)cysteine co-treated with Lipopolysaccharides] results in decreased expression of ADAMTS1 mRNA (PMID 35811015)
- [S-(1,2-dichlorovinyl)cysteine affects the susceptibility to Lipopolysaccharides] which results in increased expression of ADAMTS10 mRNA (PMID 35811015)
- [S-(1,2-dichlorovinyl)cysteine co-treated with Lipopolysaccharides] results in decreased expression of ADAMTS10 mRNA (PMID 35811015)
- [S-(1,2-dichlorovinyl)cysteine co-treated with Lipopolysaccharides] results in decreased expression of ADAMTS14 mRNA (PMID 35811015)
- [S-(1,2-dichlorovinyl)cysteine affects the susceptibility to Lipopolysaccharides] which results in increased expression of ADAMTS15 mRNA (PMID 35811015)
- [S-(1,2-dichlorovinyl)cysteine co-treated with Lipopolysaccharides] results in decreased expression of ADAMTS15 mRNA (PMID 35811015)
- [S-(1,2-dichlorovinyl)cysteine affects the susceptibility to Lipopolysaccharides] which results in increased expression of ADAMTS20 mRNA (PMID 35811015)
- [S-(1,2-dichlorovinyl)cysteine co-treated with Lipopolysaccharides] results in increased expression of ADAMTS3 mRNA (PMID 35811015)
- ITCH protein inhibits the reaction [Lipopolysaccharides results in increased expression of ADAMTS5 protein] (PMID 35385713)
- JAG1 protein inhibits the reaction [ITCH protein inhibits the reaction [Lipopolysaccharides results in increased expression of ADAMTS5 protein]] (PMID 35385713)
- [S-(1,2-dichlorovinyl)cysteine co-treated with Lipopolysaccharides] results in decreased expression of ADAMTSL2 mRNA (PMID 35811015)
- [S-(1,2-dichlorovinyl)cysteine co-treated with Lipopolysaccharides] results in decreased expression of ADCY1 mRNA (PMID 35811015)
- [S-(1,2-dichlorovinyl)cysteine co-treated with Lipopolysaccharides] results in decreased expression of ADCY7 mRNA (PMID 35811015)
- [S-(1,2-dichlorovinyl)cysteine co-treated with Lipopolysaccharides] results in decreased expression of ADD3 mRNA (PMID 35811015)
- [S-(1,2-dichlorovinyl)cysteine affects the susceptibility to Lipopolysaccharides] which results in increased expression of ADGRB1 mRNA (PMID 35811015)
- [S-(1,2-dichlorovinyl)cysteine affects the susceptibility to Lipopolysaccharides] which results in increased expression of ADGRD1 mRNA (PMID 35811015)
- [S-(1,2-dichlorovinyl)cysteine co-treated with Lipopolysaccharides] results in decreased expression of ADGRD1 mRNA (PMID 35811015)
- [Lipopolysaccharides co-treated with Resveratrol] results in decreased expression of ADGRF2P mRNA (PMID 26667767)
- [S-(1,2-dichlorovinyl)cysteine affects the susceptibility to Lipopolysaccharides] which results in increased expression of ADGRF5P1 mRNA (PMID 35811015)
- [S-(1,2-dichlorovinyl)cysteine co-treated with Lipopolysaccharides] results in increased expression of ADGRF5P1 mRNA (PMID 35811015)
- [S-(1,2-dichlorovinyl)cysteine affects the susceptibility to Lipopolysaccharides] which results in increased expression of ADGRG7 mRNA (PMID 35811015)
- [S-(1,2-dichlorovinyl)cysteine co-treated with Lipopolysaccharides] results in increased expression of ADGRG7 mRNA (PMID 35811015)
- [S-(1,2-dichlorovinyl)cysteine co-treated with Lipopolysaccharides] results in increased expression of ADGRV1 mRNA (PMID 35811015)
- [S-(1,2-dichlorovinyl)cysteine affects the susceptibility to Lipopolysaccharides] which results in increased expression of ADH5P4 mRNA (PMID 35811015)
- ADIPOQ inhibits the reaction [Lipopolysaccharides results in increased expression of IL6 protein] (PMID 22156343)
- [Ionomycin co-treated with Lipopolysaccharides] results in decreased expression of ADM protein (PMID 20682585)
- [S-(1,2-dichlorovinyl)cysteine co-treated with Lipopolysaccharides] results in decreased expression of ADORA1 mRNA (PMID 35811015)
- Adenosine promotes the reaction [Lipopolysaccharides results in increased expression of ADORA2A mRNA] (PMID 20067761)
- [S-(1,2-dichlorovinyl)cysteine affects the susceptibility to Lipopolysaccharides] which results in increased expression of ADORA2A mRNA (PMID 35811015)
- [S-(1,2-dichlorovinyl)cysteine co-treated with Lipopolysaccharides] results in increased expression of ADORA2A mRNA (PMID 35811015)
- [S-(1,2-dichlorovinyl)cysteine affects the susceptibility to Lipopolysaccharides] which results in increased expression of ADORA2A-AS1 mRNA (PMID 35811015)
- [S-(1,2-dichlorovinyl)cysteine co-treated with Lipopolysaccharides] results in increased expression of ADORA2A-AS1 mRNA (PMID 35811015)
- [S-(1,2-dichlorovinyl)cysteine affects the susceptibility to Lipopolysaccharides] which results in increased expression of ADORA2B mRNA (PMID 35811015)
- [S-(1,2-dichlorovinyl)cysteine co-treated with Lipopolysaccharides] results in decreased expression of ADORA2B mRNA (PMID 35811015)
- [S-(1,2-dichlorovinyl)cysteine affects the susceptibility to Lipopolysaccharides] which results in increased expression of ADORA2BP1 mRNA (PMID 35811015)
- [S-(1,2-dichlorovinyl)cysteine co-treated with Lipopolysaccharides] results in increased expression of ADORA2BP1 mRNA (PMID 35811015)
- [S-(1,2-dichlorovinyl)cysteine co-treated with Lipopolysaccharides] results in decreased expression of ADORA3 mRNA (PMID 35811015)
- S-(1,2-dichlorovinyl)cysteine inhibits the reaction [Lipopolysaccharides results in decreased expression of ADORA3 mRNA] (PMID 35811015)
- [S-(1,2-dichlorovinyl)cysteine affects the susceptibility to Lipopolysaccharides] which results in increased expression of ADRA1B mRNA (PMID 35811015)
- [S-(1,2-dichlorovinyl)cysteine co-treated with Lipopolysaccharides] results in increased expression of ADRA1B mRNA (PMID 35811015)
- [S-(1,2-dichlorovinyl)cysteine affects the susceptibility to Lipopolysaccharides] which results in increased expression of ADRA1D mRNA (PMID 35811015)
- [S-(1,2-dichlorovinyl)cysteine co-treated with Lipopolysaccharides] results in decreased expression of ADRA1D mRNA (PMID 35811015)
- [S-(1,2-dichlorovinyl)cysteine affects the susceptibility to Lipopolysaccharides] which results in increased expression of ADRA2B mRNA (PMID 35811015)
- [S-(1,2-dichlorovinyl)cysteine co-treated with Lipopolysaccharides] results in decreased expression of ADRA2B mRNA (PMID 35811015)
- [S-(1,2-dichlorovinyl)cysteine co-treated with Lipopolysaccharides] results in decreased expression of ADRA2C mRNA (PMID 35811015)
- ADRB2 protein promotes the reaction [Terbutaline promotes the reaction [Lipopolysaccharides results in increased expression of CXCL8 protein]] (PMID 9258252)
- [S-(1,2-dichlorovinyl)cysteine affects the susceptibility to Lipopolysaccharides] which results in increased expression of ADRB2 mRNA (PMID 35811015)
- [S-(1,2-dichlorovinyl)cysteine co-treated with Lipopolysaccharides] results in decreased expression of ADRB2 mRNA (PMID 35811015)
- [S-(1,2-dichlorovinyl)cysteine co-treated with Lipopolysaccharides] results in increased expression of ADTRP mRNA (PMID 35811015)
- [S-(1,2-dichlorovinyl)cysteine affects the susceptibility to Lipopolysaccharides] which results in increased expression of AEN mRNA (PMID 35811015)
- [S-(1,2-dichlorovinyl)cysteine affects the susceptibility to Lipopolysaccharides] which results in increased expression of AFAP1-AS1 mRNA (PMID 35811015)
- Lycopene inhibits the reaction [Lipopolysaccharides results in increased expression of AGER protein] (PMID 22429818)
- Simvastatin inhibits the reaction [Lipopolysaccharides results in increased expression of AGER protein] (PMID 17038636)
- [S-(1,2-dichlorovinyl)cysteine affects the susceptibility to Lipopolysaccharides] which results in increased expression of AGFG2 mRNA (PMID 35811015)
- [S-(1,2-dichlorovinyl)cysteine affects the susceptibility to Lipopolysaccharides] which results in increased expression of AGGF1P2 mRNA (PMID 35811015)
- [S-(1,2-dichlorovinyl)cysteine affects the susceptibility to Lipopolysaccharides] which results in increased expression of AGKP1 mRNA (PMID 35811015)
- [S-(1,2-dichlorovinyl)cysteine co-treated with Lipopolysaccharides] results in increased expression of AGKP1 mRNA (PMID 35811015)
- [NAT10 protein affects the susceptibility to Lipopolysaccharides] which affects the expression of AGRN mRNA (PMID 35877022)
- 7-Ala-angiotensin (1-7) inhibits the reaction [diminazene aceturate inhibits the reaction [Lipopolysaccharides results in increased expression of AGT protein]] (PMID 26862037)
- 7-Ala-angiotensin (1-7) inhibits the reaction [diminazene aceturate promotes the reaction [Lipopolysaccharides results in increased expression of AGT protein alternative form]] (PMID 26862037)
- diminazene aceturate inhibits the reaction [Lipopolysaccharides results in increased expression of AGT protein] (PMID 26862037)
- diminazene aceturate promotes the reaction [Lipopolysaccharides results in increased expression of AGT protein alternative form] (PMID 26862037)
- diminazene aceturate inhibits the reaction [Lipopolysaccharides results in increased expression of AGTR1 mRNA] (PMID 26862037)
- [NAT10 protein affects the susceptibility to Lipopolysaccharides] which affects the expression of AHCY mRNA (PMID 35877022)
- [NAT10 protein affects the susceptibility to Lipopolysaccharides] which affects the expression of AHNAK mRNA (PMID 35877022)
- AHR protein affects the reaction [Tetrachlorodibenzodioxin inhibits the reaction [Lipopolysaccharides results in increased expression of IL12A mRNA]] (PMID 27783115)
- AHR protein affects the reaction [Tetrachlorodibenzodioxin promotes the reaction [Lipopolysaccharides results in increased expression of IL1B mRNA]] (PMID 27783115)
- [Lipopolysaccharides co-treated with Resveratrol] results in decreased expression of AHR mRNA (PMID 26667767)
- prolinedithiocarbamate inhibits the reaction [Lipopolysaccharides results in increased expression of AHR mRNA] (PMID 24302727)
- RELA mutant form inhibits the reaction [Lipopolysaccharides results in increased expression of AHR mRNA] (PMID 24302727)
- Plant Extracts affects the reaction [Lipopolysaccharides affects the expression of AIM2 mRNA] (PMID 28070326)
- [S-(1,2-dichlorovinyl)cysteine affects the susceptibility to Lipopolysaccharides] which results in increased expression of AIM2 mRNA (PMID 35811015)
- [NAT10 protein affects the susceptibility to Lipopolysaccharides] which affects the expression of AIMP2 mRNA (PMID 35877022)
- [S-(1,2-dichlorovinyl)cysteine affects the susceptibility to Lipopolysaccharides] which results in increased expression of AIRE mRNA (PMID 35811015)
- [S-(1,2-dichlorovinyl)cysteine co-treated with Lipopolysaccharides] results in increased expression of AIRE mRNA (PMID 35811015)
- [S-(1,2-dichlorovinyl)cysteine affects the susceptibility to Lipopolysaccharides] which results in increased expression of AJAP1 mRNA (PMID 35811015)
- [S-(1,2-dichlorovinyl)cysteine co-treated with Lipopolysaccharides] results in decreased expression of AJAP1 mRNA (PMID 35811015)
- [S-(1,2-dichlorovinyl)cysteine co-treated with Lipopolysaccharides] results in decreased expression of AJUBA mRNA (PMID 35811015)
- [S-(1,2-dichlorovinyl)cysteine affects the susceptibility to Lipopolysaccharides] which results in increased expression of AK4 mRNA (PMID 35811015)
- [S-(1,2-dichlorovinyl)cysteine co-treated with Lipopolysaccharides] results in increased expression of AK4 mRNA (PMID 35811015)
- [S-(1,2-dichlorovinyl)cysteine affects the susceptibility to Lipopolysaccharides] which results in increased expression of AK4P3 mRNA (PMID 35811015)
- [S-(1,2-dichlorovinyl)cysteine co-treated with Lipopolysaccharides] results in decreased expression of AK5 mRNA (PMID 35811015)
- [S-(1,2-dichlorovinyl)cysteine affects the susceptibility to Lipopolysaccharides] which results in increased expression of AK7 mRNA (PMID 35811015)
- [S-(1,2-dichlorovinyl)cysteine affects the susceptibility to Lipopolysaccharides] which results in increased expression of AK8 mRNA (PMID 35811015)
- [S-(1,2-dichlorovinyl)cysteine co-treated with Lipopolysaccharides] results in increased expression of AK8 mRNA (PMID 35811015)
- [NAT10 protein affects the susceptibility to Lipopolysaccharides] which affects the expression of AKAP12 mRNA (PMID 35877022)
- [S-(1,2-dichlorovinyl)cysteine affects the susceptibility to Lipopolysaccharides] which results in increased expression of AKAP6 mRNA (PMID 35811015)
- [S-(1,2-dichlorovinyl)cysteine co-treated with Lipopolysaccharides] results in increased expression of AKAP6 mRNA (PMID 35811015)
- [S-(1,2-dichlorovinyl)cysteine co-treated with Lipopolysaccharides] results in decreased expression of AKNA mRNA (PMID 35811015)
- [S-(1,2-dichlorovinyl)cysteine affects the susceptibility to Lipopolysaccharides] which results in increased expression of AKNAD1 mRNA (PMID 35811015)
- [sorbinil results in decreased activity of AKR1B1 protein] inhibits the reaction [Lipopolysaccharides results in increased abundance of Reactive Oxygen Species] (PMID 21334316)
- [sorbinil results in decreased activity of AKR1B1 protein] inhibits the reaction [Lipopolysaccharides results in increased secretion of Dinoprostone] (PMID 21334316)
- [sorbinil results in decreased activity of AKR1B1 protein] which results in decreased susceptibility to Lipopolysaccharides (PMID 21334316)
- [S-(1,2-dichlorovinyl)cysteine co-treated with Lipopolysaccharides] results in increased expression of AKR1B10 mRNA (PMID 35811015)
- S-(1,2-dichlorovinyl)cysteine promotes the reaction [Lipopolysaccharides results in increased expression of AKR1B10 mRNA] (PMID 35811015)
- [S-(1,2-dichlorovinyl)cysteine co-treated with Lipopolysaccharides] results in increased expression of AKR1B15 mRNA (PMID 35811015)
- [S-(1,2-dichlorovinyl)cysteine affects the susceptibility to Lipopolysaccharides] which results in increased expression of AKR1C1 mRNA (PMID 35811015)
- [S-(1,2-dichlorovinyl)cysteine co-treated with Lipopolysaccharides] results in increased expression of AKR1C1 mRNA (PMID 35811015)
- [S-(1,2-dichlorovinyl)cysteine affects the susceptibility to Lipopolysaccharides] which results in increased expression of AKR1C7P mRNA (PMID 35811015)
- [S-(1,2-dichlorovinyl)cysteine co-treated with Lipopolysaccharides] results in increased expression of AKR1C7P mRNA (PMID 35811015)
- [S-(1,2-dichlorovinyl)cysteine affects the susceptibility to Lipopolysaccharides] which results in increased expression of AKR1C8 mRNA (PMID 35811015)
- [S-(1,2-dichlorovinyl)cysteine co-treated with Lipopolysaccharides] results in increased expression of AKR1C8 mRNA (PMID 35811015)
- [S-(1,2-dichlorovinyl)cysteine co-treated with Lipopolysaccharides] results in increased expression of AKR1D1 mRNA (PMID 35811015)
- 4-phenylbutyric acid inhibits the reaction [Lipopolysaccharides results in decreased phosphorylation of AKT1 protein] (PMID 28245985)
- Amino Acids, Peptides, and Proteins inhibits the reaction [Lipopolysaccharides results in increased phosphorylation of AKT1 protein] (PMID 22003094)
- MIR22 inhibits the reaction [Quercetin inhibits the reaction [Lipopolysaccharides results in decreased phosphorylation of AKT1 protein]] (PMID 32329368)
- Quercetin inhibits the reaction [Lipopolysaccharides results in decreased phosphorylation of AKT1 protein] (PMID 32329368)
- Resveratrol inhibits the reaction [Lipopolysaccharides results in increased phosphorylation of AKT1 protein] (PMID 26497626)
- [S-(1,2-dichlorovinyl)cysteine affects the susceptibility to Lipopolysaccharides] which results in increased expression of ALAD mRNA (PMID 35811015)
- [S-(1,2-dichlorovinyl)cysteine affects the susceptibility to Lipopolysaccharides] which results in increased expression of ALDH1A2 mRNA (PMID 35811015)
- [S-(1,2-dichlorovinyl)cysteine co-treated with Lipopolysaccharides] results in decreased expression of ALDH1A2 mRNA (PMID 35811015)
- [S-(1,2-dichlorovinyl)cysteine affects the susceptibility to Lipopolysaccharides] which results in increased expression of ALDH1L1 mRNA (PMID 35811015)
- [S-(1,2-dichlorovinyl)cysteine co-treated with Lipopolysaccharides] results in increased expression of ALDH1L1 mRNA (PMID 35811015)
- [NAT10 protein affects the susceptibility to Lipopolysaccharides] which affects the expression of ALDH3A1 mRNA (PMID 35877022)
- [S-(1,2-dichlorovinyl)cysteine affects the susceptibility to Lipopolysaccharides] which results in increased expression of ALDH3A2 mRNA (PMID 35811015)
- [Lipopolysaccharides co-treated with Resveratrol] results in increased expression of ALDH9A1 mRNA (PMID 26667767)
- [S-(1,2-dichlorovinyl)cysteine affects the susceptibility to Lipopolysaccharides] which results in increased expression of ALG1L mRNA (PMID 35811015)
- glucosamine 6-O-sulfate inhibits the reaction [Lipopolysaccharides results in increased expression of ALOX5 mRNA] (PMID 21877189)
- [IFNG protein co-treated with Lipopolysaccharides] results in increased expression of ALOX5 mRNA (PMID 39688681)
- Lipopolysaccharides results in increased phosphorylation of and results in increased activity of ALOX5 protein (PMID 10779545)
- [S-(1,2-dichlorovinyl)cysteine affects the susceptibility to Lipopolysaccharides] which results in increased expression of ALOX5 mRNA (PMID 35811015)
- [S-(1,2-dichlorovinyl)cysteine co-treated with Lipopolysaccharides] results in decreased expression of ALOX5 mRNA (PMID 35811015)
- [S-(1,2-dichlorovinyl)cysteine affects the susceptibility to Lipopolysaccharides] which results in increased expression of ALOXE3 mRNA (PMID 35811015)
- [S-(1,2-dichlorovinyl)cysteine co-treated with Lipopolysaccharides] results in increased expression of ALOXE3 mRNA (PMID 35811015)
- [S-(1,2-dichlorovinyl)cysteine affects the susceptibility to Lipopolysaccharides] which results in increased expression of ALPL mRNA (PMID 35811015)
- [S-(1,2-dichlorovinyl)cysteine affects the susceptibility to Lipopolysaccharides] which results in increased expression of ALX1 mRNA (PMID 35811015)
- [NAT10 protein affects the susceptibility to Lipopolysaccharides] which affects the expression of ALYREF mRNA (PMID 35877022)
- [S-(1,2-dichlorovinyl)cysteine affects the susceptibility to Lipopolysaccharides] which results in increased expression of AMBP mRNA (PMID 35811015)
- [S-(1,2-dichlorovinyl)cysteine co-treated with Lipopolysaccharides] results in increased expression of AMBP mRNA (PMID 35811015)
- [S-(1,2-dichlorovinyl)cysteine affects the susceptibility to Lipopolysaccharides] which results in increased expression of AMIGO2 mRNA (PMID 35811015)
- [S-(1,2-dichlorovinyl)cysteine affects the susceptibility to Lipopolysaccharides] which results in increased expression of AMOT mRNA (PMID 35811015)
- [S-(1,2-dichlorovinyl)cysteine affects the susceptibility to Lipopolysaccharides] which results in increased expression of AMOTL2 mRNA (PMID 35811015)
- [S-(1,2-dichlorovinyl)cysteine co-treated with Lipopolysaccharides] results in decreased expression of AMOTL2 mRNA (PMID 35811015)
- [S-(1,2-dichlorovinyl)cysteine affects the susceptibility to Lipopolysaccharides] which results in increased expression of AMPD3 mRNA (PMID 35811015)
- [S-(1,2-dichlorovinyl)cysteine co-treated with Lipopolysaccharides] results in increased expression of AMPD3 mRNA (PMID 35811015)
- [S-(1,2-dichlorovinyl)cysteine co-treated with Lipopolysaccharides] results in decreased expression of AMZ1 mRNA (PMID 35811015)
- [S-(1,2-dichlorovinyl)cysteine affects the susceptibility to Lipopolysaccharides] which results in increased expression of ANGPT1 mRNA (PMID 35811015)
- [S-(1,2-dichlorovinyl)cysteine co-treated with Lipopolysaccharides] results in decreased expression of ANGPT1 mRNA (PMID 35811015)
- [S-(1,2-dichlorovinyl)cysteine affects the susceptibility to Lipopolysaccharides] which results in increased expression of ANGPT4 mRNA (PMID 35811015)
- [S-(1,2-dichlorovinyl)cysteine affects the susceptibility to Lipopolysaccharides] which results in increased expression of ANGPTL4 mRNA (PMID 35811015)
